# Drd2 (dopamine receptor D2)

Organism: Rattus norvegicus
Source: PhosphoSitePlus regulatory sites

Modified sites with a known effect (1):
- K241 ubiquitylation: ANLKTPLkGNCTHPE | domain 7tm_1 | function: protein degradation; intracellular localization | PMID 18946766

Protein type: GPCR, family 1; Membrane protein, integral; Membrane protein, multi-pass; Receptor, GPCR
UniProt: P61169
